RHEA:50036: choloyl-CoA + H2O = S-choloyl-4'-phosphopantetheine + adenosine 3',5'-bisphosphate + 2 H(+)

Left side:
- choloyl-CoA [choloyl-CoA(4−)]: CHEBI:57373; formula C45H70N7O20P3S, charge -4; SMILES C[C@H](CCC(=O)SCCNC(=O)CCNC(=O)[C@H](O)C(C)(C)COP(=O)([O-])OP(=O)([O-])OC[C@H]1O[C@@H](n2cnc3c(N)ncnc32)[C@H](O)[C@@H]1OP(=O)([O-])[O-])[C@H]1CC[C@H]2[C@@H]3[C@H](O)C[C@@H]4C[C@H](O)CC[C@]4(C)[C@H]3C[C@H](O)[C@]12C
- H2O [water]: CHEBI:15377; formula H2O, charge 0; SMILES O
Right side:
- S-choloyl-4'-phosphopantetheine [S-choloyl-4'-phosphopantetheine(2−)]: CHEBI:132020; formula C35H59N2O11PS, charge -2; SMILES C[C@H](CCC(=O)SCCNC(=O)CCNC(=O)[C@H](O)C(C)(C)COP(=O)([O-])[O-])[C@H]1CC[C@H]2[C@@H]3[C@H](O)C[C@@H]4C[C@H](O)CC[C@]4(C)[C@H]3C[C@H](O)[C@]12C
- adenosine 3',5'-bisphosphate [adenosine 3',5'-bismonophosphate(4−)]: CHEBI:58343; formula C10H11N5O10P2, charge -4; SMILES Nc1ncnc2c1ncn2[C@@H]1O[C@H](COP(=O)([O-])[O-])[C@@H](OP(=O)([O-])[O-])[C@H]1O
- 2 x H(+) [hydron]: CHEBI:15378; formula H, charge 1; SMILES [H+]
Reaction SMILES (left to right): [H][C@@]12C[C@H](O)CC[C@]1(C)[C@@]1([H])C[C@H](O)[C@@]3(C)[C@@]([H])(CC[C@]3([H])[C@]([H])(C)CCC(=O)SCCNC(=O)CCNC(=O)[C@H](O)C(C)(C)COP(=O)([O-])OP(=O)([O-])OC[C@H]3O[C@@H](N4C=NC5=C4N=CN=C5N)[C@H](O)[C@@H]3OP(=O)([O-])[O-])[C@]1([H])[C@H](O)C2.[H]O[H]>>[H][C@@]12C[C@H](O)CC[C@]1(C)[C@@]1([H])C[C@H](O)[C@@]3(C)[C@@]([H])(CC[C@]3([H])[C@H](C)CCC(=O)SCCNC(=O)CCNC(=O)[C@H](O)C(C)(C)COP(=O)([O-])[O-])[C@]1([H])[C@H](O)C2.NC1=NC=NC2=C1N=CN2[C@@H]1O[C@H](COP(=O)([O-])[O-])[C@@H](OP(=O)([O-])[O-])[C@H]1O.[H+].[H+]
Status: approved, chemically balanced.
Gene Ontology function: GO:0010945 coenzyme A diphosphatase activity
Specific form of: an acyl-CoA + H2O = an acyl-4'-phosphopantetheine + adenosine 3',5'-bisphosphate + 2 H(+) (RHEA:50044)

Enzymes curated in Swiss-Prot (9 proteins, 7 organisms):
- Mus musculus (Mouse): Nudt19, Acyl-coenzyme A diphosphatase NUDT19 (P11930; physiological direction left-to-right; experimental; PMID:16185196); Nudt7, Peroxisomal coenzyme A diphosphatase NUDT7 (Q99P30; physiological direction left-to-right; experimental; PMID:18799520)
- Gallus gallus (Chicken): NUDT19, Acyl-coenzyme A diphosphatase NUDT19 (Q5ZL13; physiological direction left-to-right; by similarity)
- Homo sapiens (Human): NUDT19, Acyl-coenzyme A diphosphatase NUDT19 (A8MXV4; physiological direction left-to-right; by similarity); NUDT7, Peroxisomal coenzyme A diphosphatase NUDT7 (P0C024; physiological direction left-to-right; by similarity)
- Mus caroli (Ryukyu mouse) (Ricefield mouse): Nudt19, Acyl-coenzyme A diphosphatase NUDT19 (Q7M0H3; physiological direction left-to-right; by similarity)
- Mus saxicola (Elliot's brown spiny mouse) (Rock-loving mouse): Nudt19, Acyl-coenzyme A diphosphatase NUDT19 (Q7M0H4; physiological direction left-to-right; by similarity)
- Rattus norvegicus (Rat): Nudt19, Acyl-coenzyme A diphosphatase NUDT19 (Q6AYD9; physiological direction left-to-right; by similarity)
- Xenopus laevis (African clawed frog): nudt19, Acyl-coenzyme A diphosphatase NUDT19 (Q5PQ50; physiological direction left-to-right; by similarity)

Literature: PMID:16185196, PMID:18799520
